FOSL1 (FOS like 1, AP-1 transcription factor subunit)
Homo sapiens, CollecTRI2

Regulator class: DNA-binding transcription factor
Content: signed links from curated resources and from text mining of abstracts (ExTRI2); counts in brackets are statements of an increase or a decrease

Activated targets (127):
- ADAM12 (ADAM metallopeptidase domain 12): ExTRI2; PMID 37758102
- CCL2 (C-C motif chemokine ligand 2): ExTRI2; PMID 21460858, 23089279
- IL11 (interleukin 11): ExTRI2, CytReg (10 up, 0 down); PMID 9488674, 12929935, 23027619, 22253262, 29914371, 34414450, 37153732, 27872193 and 1 more
- BMP2 (bone morphogenetic protein 2): ExTRI2; PMID 19558315
- SMURF1 (SMAD specific E3 ubiquitin protein ligase 1): ExTRI2; PMID 33450386
- MIR222 (microRNA 222): ExTRI2; PMID 30956902
- EZH2 (enhancer of zeste 2 polycomb repressive complex 2 subunit): ExTRI2, TRRUST; PMID 23116973
- VIM (vimentin): ExTRI2; PMID 18098284, 27923843
- APOBEC3A (apolipoprotein B mRNA editing enzyme catalytic subunit 3A): ExTRI2; PMID 37215984
- AREG (amphiregulin): ExTRI2; PMID 29112457
- IBSP (integrin binding sialoprotein): ExTRI2; PMID 29305863
- CAT (catalase): ExTRI2; PMID 10217407
- LRG1 (leucine rich alpha-2-glycoprotein 1): ExTRI2; PMID 32753701
- TP53 (tumor protein p53): ExTRI2 (3 up, 0 down); PMID 26330014, 25651840, 26549498, 29080084, 26056802, 32124141
- NOS2 (nitric oxide synthase 2): ExTRI2; PMID 12770614, 22734893
- COL3A1 (collagen type III alpha 1 chain): ExTRI2; PMID 38056607
- FHL2 (four and a half LIM domains 2): ExTRI2; PMID 19925682
- PAF1 (PAF1 component of Paf1/RNA polymerase II complex): ExTRI2 (2 up, 0 down); PMID 29864419
- MIR29A (microRNA 29a): ExTRI2; PMID 34493647
- PRL (prolactin): ExTRI2; PMID 8065334
- ADAM8 (ADAM metallopeptidase domain 8): ExTRI2; PMID 32753701
- DUSP7 (dual specificity phosphatase 7): ExTRI2; PMID 34907034
- NOS3 (nitric oxide synthase 3): ExTRI2, GEREDB (3 up, 0 down); PMID 20371606
- HBEGF (heparin binding EGF like growth factor): ExTRI2; PMID 22065583
- PLAUR (plasminogen activator, urokinase receptor): ExTRI2, HTRI, TRRUST, TFactS, NTNU Curated, DoRothEA_A; PMID 17510314, 11234878, 16893520, 10471035, 8798512, 14550851
- MIR134 (microRNA 134): ExTRI2 (2 up, 0 down); PMID 27685628
- VEGFD (vascular endothelial growth factor D): ExTRI2 (2 up, 0 down); PMID 15831677, 11778649
- WNT1 (Wnt family member 1): ExTRI2; PMID 35484756
- IVL (involucrin): ExTRI2, HTRI, TRRUST, GEREDB, NTNU Curated, DoRothEA_A (10 up, 0 down); PMID 10816578, 17882273, 15790882, 7759510, 17205062, 11254751, 28266648
- ENO2 (enolase 2): ExTRI2; PMID 33934428
- FGF2 (fibroblast growth factor 2): ExTRI2, GEREDB (2 up, 0 down); PMID 16148030
- PRSS3 (serine protease 3): ExTRI2; PMID 37395651
- SOX10 (SRY-box transcription factor 10): ExTRI2 (2 up, 0 down); PMID 30224375
- MET (MET proto-oncogene, receptor tyrosine kinase): ExTRI2 (2 up, 0 down); PMID 12839939, 18096084, 17872495
- E2F3 (E2F transcription factor 3): ExTRI2; PMID 28481878
- LPL (lipoprotein lipase): ExTRI2; PMID 32089684
- CDKN1B (cyclin dependent kinase inhibitor 1B): ExTRI2 (2 up, 0 down); PMID 26056802
- STAR (steroidogenic acute regulatory protein): ExTRI2; PMID 14673133
- NRGN (neurogranin): ExTRI2; PMID 22364734
- ROBO4 (roundabout guidance receptor 4): ExTRI2; PMID 26459591
- KL (klotho): ExTRI2 (4 up, 0 down); PMID 36565807, 36948764
- CADM1 (cell adhesion molecule 1): ExTRI2; PMID 29070520
- NANOG (Nanog homeobox): ExTRI2; PMID 30804456
- MMP2 (matrix metallopeptidase 2): ExTRI2, GEREDB (7 up, 0 down); PMID 18288638, 20353950, 12371906, 19289495, 25750173, 20398633
- PLIN1 (perilipin 1): ExTRI2; PMID 32089684
- P2RY2 (purinergic receptor P2Y2): ExTRI2; PMID 26631725
- KRT19 (keratin 19): ExTRI2; PMID 29363547
- FLOT1 (flotillin 1): ExTRI2; PMID 36805539
- MMP3 (matrix metallopeptidase 3): ExTRI2; PMID 24379408
- NT5E (5'-nucleotidase ecto): ExTRI2; PMID 36066413
- CDH1 (cadherin 1): ExTRI2 (2 up, 1 down); PMID 21969367, 22911824, 30575900, 29070520
- JUNB (JunB proto-oncogene, AP-1 transcription factor subunit): ExTRI2, NTNU Curated (4 up, 0 down); PMID 21088499, 29326694, 17347653
- SOX9 (SRY-box transcription factor 9): ExTRI2 (5 up, 0 down); PMID 33705609, 29864419, 19558315
- MGP (matrix Gla protein): ExTRI2, NTNU Curated (5 up, 1 down); PMID 19419315, 15229648, 20392257, 16598380
- SPON1 (spondin 1): ExTRI2; PMID 26361381
- DKK1 (dickkopf Wnt signaling pathway inhibitor 1): ExTRI2 (2 up, 0 down); PMID 36620343
- UTRN (utrophin): ExTRI2; PMID 11875058
- MMP13 (matrix metallopeptidase 13): ExTRI2, NTNU Curated (10 up, 0 down); PMID 10891395, 35978937, 22437631, 31565483, 22911824
- MIR215 (microRNA 215): ExTRI2; PMID 33937067
- CASP3 (caspase 3): ExTRI2; PMID 30053446, 29080084
- HMGA1 (high mobility group AT-hook 1): ExTRI2 (3 up, 0 down); PMID 31300541, 27882471, 28481878
- ABCG2 (ATP binding cassette subfamily G member 2 (JR blood group)): ExTRI2; PMID 29864419
- RPS6KB1 (ribosomal protein S6 kinase B1): ExTRI2; PMID 16148030
- CEMIP (cell migration inducing hyaluronidase 1): ExTRI2; PMID 29915160
- MMP9 (matrix metallopeptidase 9): ExTRI2, NTNU Curated, DoRothEA_A (28 up, 0 down); PMID 15319566, 16554298, 17572495, 22514284, 22514348, 22461694, 18288638, 20392257 and 10 more
- STAT3 (signal transducer and activator of transcription 3): ExTRI2 (2 up, 0 down); PMID 23831570, 25841994
- MMP14 (matrix metallopeptidase 14): ExTRI2; PMID 28645305
- SPRR3 (small proline rich protein 3): ExTRI2 (3 up, 0 down); PMID 30073865
- BGLAP (bone gamma-carboxyglutamate protein): ExTRI2 (2 up, 0 down); PMID 29305863, 15229648
- RAF1 (Raf-1 proto-oncogene, serine/threonine kinase): ExTRI2; PMID 26734995
- RNF213 (ring finger protein 213): ExTRI2; PMID 32753701
- CD44 (CD44 molecule (IN blood group)): ExTRI2 (2 up, 0 down); PMID 18096084, 12839939, 25666264
- SERPINE1 (serpin family E member 1): ExTRI2 (2 up, 0 down); PMID 22926518, 15319566, 14550851
- PENK (proenkephalin): ExTRI2 (2 up, 0 down); PMID 9555062, 10762717
- SNHG15 (small nucleolar RNA host gene 15): ExTRI2 (2 up, 0 down); PMID 37758102
- TNFRSF11B (TNF receptor superfamily member 11b): ExTRI2; PMID 36831172
- CCND1 (cyclin D1): ExTRI2, GEREDB (10 up, 1 down); PMID 15143165, 25006242, 32945473, 28645305, 16987002
- ALPP (alkaline phosphatase, placental): ExTRI2; PMID 29305863
- KLF4 (KLF transcription factor 4): ExTRI2 (3 up, 0 down); PMID 27300003, 28229085
- POSTN (periostin): ExTRI2; PMID 26361381
- ALDH1A1 (aldehyde dehydrogenase 1 family member A1): ExTRI2; PMID 37642779
- SPRR1B (small proline rich protein 1B): ExTRI2, NTNU Curated (5 up, 0 down); PMID 11313996, 12682075, 11792626
- CCNB1 (cyclin B1): ExTRI2; PMID 27144339
- FOS (Fos proto-oncogene, AP-1 transcription factor subunit): ExTRI2 (2 up, 2 down); PMID 10208434, 25081683, 7791782
- MMP10 (matrix metallopeptidase 10): ExTRI2; PMID 22926518, 24379408
- PDAP1 (PDGFA associated protein 1): ExTRI2; PMID 35716012
- SPARC (secreted protein acidic and cysteine rich): ExTRI2; PMID 12370830
- EPHB2 (EPH receptor B2): ExTRI2 (2 up, 0 down); PMID 37949219
- MAP2K7 (mitogen-activated protein kinase kinase 7): ExTRI2; PMID 26734995
- AURKA (aurora kinase A): ExTRI2; PMID 28220783, 33887357
- MAP4K4 (mitogen-activated protein kinase kinase kinase kinase 4): ExTRI2; PMID 36805539
- CXCR2 (C-X-C motif chemokine receptor 2): ExTRI2; PMID 32753701
- CDK4 (cyclin dependent kinase 4): ExTRI2; PMID 27144339
- PHLDA2 (pleckstrin homology like domain family A member 2): ExTRI2; PMID 37178619
- STAT1 (signal transducer and activator of transcription 1): ExTRI2; PMID 33102485
- ITGA5 (integrin subunit alpha 5): ExTRI2; PMID 25666264
- CDKN1A (cyclin dependent kinase inhibitor 1A): ExTRI2 (3 up, 0 down); PMID 30892941, 26056802
- PROK2 (prokineticin 2): ExTRI2; PMID 32753701
- MMP1 (matrix metallopeptidase 1): ExTRI2, TRRUST, NTNU Curated, DoRothEA_A (22 up, 0 down); PMID 18802113, 10913304, 14519134, 21640141, 22437631, 25339983, 31937587, 15608675 and 7 more
- SOX2 (SRY-box transcription factor 2): ExTRI2 (3 up, 0 down); PMID 27300003, 28229085
- FZD1 (frizzled class receptor 1): ExTRI2; PMID 35484756
- PPARG (peroxisome proliferator activated receptor gamma): ExTRI2; PMID 34445309, 32089684
- MUC5AC (mucin 5AC, oligomeric mucus/gel-forming): ExTRI2; PMID 36285687
- PCNA (proliferating cell nuclear antigen): ExTRI2, GEREDB (2 up, 0 down); PMID 17872495, 17347653
- TXK (TXK tyrosine kinase): ExTRI2; PMID 21822309
- KRT10 (keratin 10): ExTRI2; PMID 27584795
- CCN3 (cellular communication network factor 3): ExTRI2; PMID 29308511
- CCL3 (C-C motif chemokine ligand 3): ExTRI2; PMID 27286066
- CDKN2A (cyclin dependent kinase inhibitor 2A): ExTRI2, NTNU Curated, DoRothEA_A (2 up, 0 down); PMID 15688012, 30892941, 23993963
- JUN (Jun proto-oncogene, AP-1 transcription factor subunit): ExTRI2 (2 up, 1 down); PMID 14565943, 25081683, 28782518
- LCN2 (lipocalin 2): ExTRI2; PMID 34712224
- ALOX15 (arachidonate 15-lipoxygenase): ExTRI2; PMID 35382387
- MSX2 (msh homeobox 2): ExTRI2; PMID 36831172
- HPX (hemopexin): ExTRI2; PMID 32753701
- NTS (neurotensin): ExTRI2; PMID 7791794
- TIMP1 (TIMP metallopeptidase inhibitor 1): ExTRI2 (4 up, 0 down); PMID 38103125, 10914841
- RET (ret proto-oncogene): ExTRI2; PMID 21822309
- SNAI1 (snail family transcriptional repressor 1): ExTRI2, GEREDB (4 up, 0 down); PMID 19462441, 25750173, 37057283, 27923843, 30575900
- SNAI2 (snail family transcriptional repressor 2): ExTRI2, GEREDB (4 up, 0 down); PMID 19462441, 19920183, 21969367, 33794365, 37057283, 25750173, 27703030, 27923843
- CTNNB1 (catenin beta 1): ExTRI2; PMID 30807813
- IL1B (interleukin 1 beta): ExTRI2 (2 up, 1 down); PMID 34681621, 29807388, 27286066
- PROM1 (prominin 1): ExTRI2; PMID 37642779
- IL6 (interleukin 6): ExTRI2, CytReg, DoRothEA_A (8 up, 2 down); PMID 11028561, 20386569, 26361381, 12727841, 27816489, 19687301, 29807388
- MUC4 (mucin 4, cell surface associated): ExTRI2; PMID 36285687
- POU5F1 (POU class 5 homeobox 1): ExTRI2 (3 up, 0 down); PMID 27300003, 28229085
- CD274 (CD274 molecule): ExTRI2 (5 up, 3 down); PMID 32194893, 35954358, 35298069
- ITGB4 (integrin subunit beta 4): ExTRI2 (3 up, 0 down); PMID 37160555, 31602273

Repressed targets (44):
- TRIM71 (tripartite motif containing 71): ExTRI2; PMID 27300003
- TGFB2 (transforming growth factor beta 2): ExTRI2 (0 up, 3 down); PMID 37464380, 33313624
- ITGA2 (integrin subunit alpha 2): ExTRI2; PMID 23116973
- BCL2 (BCL2 apoptosis regulator): ExTRI2; PMID 29257201, 36634215
- IL10 (interleukin 10): ExTRI2 (1 up, 1 down); PMID 35382387, 27286066
- ARG1 (arginase 1): ExTRI2 (1 up, 4 down); PMID 30990796, 35382387
- PTX3 (pentraxin 3): ExTRI2; PMID 26361381
- ICAM1 (intercellular adhesion molecule 1): ExTRI2; PMID 29807388
- NFE2L2 (NFE2 like bZIP transcription factor 2): ExTRI2; PMID 26803311, 14565943
- AHNAK (AHNAK nucleoprotein): ExTRI2; PMID 37962808
- ITGB3 (integrin subunit beta 3): TRRUST, DoRothEA_A (0 up, 2 down); PMID 23319049
- TNFRSF10A (TNF receptor superfamily member 10a): ExTRI2 (1 up, 2 down); PMID 37192591
- PRDM1 (PR/SET domain 1): ExTRI2 (0 up, 4 down); PMID 25288397
- BCL2L1 (BCL2 like 1): ExTRI2; PMID 29257201
- MITF (melanocyte inducing transcription factor): ExTRI2; PMID 28481878
- ITGAV (integrin subunit alpha V): TRRUST; PMID 23319049
- PTGS2 (prostaglandin-endoperoxide synthase 2): ExTRI2; PMID 19558315
- MYC (MYC proto-oncogene, bHLH transcription factor): ExTRI2; PMID 29257201
- CEBPA (CCAAT enhancer binding protein alpha): ExTRI2, NTNU Curated (1 up, 3 down); PMID 21486951, 32089684
- FN1 (fibronectin 1): ExTRI2; PMID 34282187
- FLG (filaggrin): ExTRI2 (0 up, 4 down); PMID 36067301
- NPPA (natriuretic peptide A): ExTRI2 (2 up, 2 down); PMID 7721415, 8417355
- IL2 (interleukin 2): ExTRI2, NTNU Curated (0 up, 2 down); PMID 1737937, 11385624
- NQO1 (NAD(P)H quinone dehydrogenase 1): ExTRI2, NTNU Curated, DoRothEA_A (1 up, 2 down); PMID 8962164, 14550851
- CDH2 (cadherin 2): ExTRI2 (1 up, 1 down); PMID 22911824, 30575900
- FOLR1 (folate receptor alpha): ExTRI2; PMID 32503320
- VEGFA (vascular endothelial growth factor A): ExTRI2 (1 up, 2 down); PMID 21840727, 23831570
- THBS1 (thrombospondin 1): ExTRI2, GEREDB (2 up, 1 down); PMID 16598380
- RHOA (ras homolog family member A): ExTRI2; PMID 12892714
- THBD (thrombomodulin): ExTRI2, GEREDB (2 up, 1 down); PMID 20472895
- CXCL8 (C-X-C motif chemokine ligand 8): ExTRI2, NTNU Curated (0 up, 6 down); PMID 15615716, 17082637, 31639410, 29807388
- MDM2 (MDM2 proto-oncogene): ExTRI2; PMID 26330014, 26549498, 25651840, 19638633, 32124141
- MAP2K5 (mitogen-activated protein kinase kinase 5): ExTRI2; PMID 17872495
- DSPP (dentin sialophosphoprotein): ExTRI2; PMID 24024985
- THBS2 (thrombospondin 2): ExTRI2, GEREDB (2 up, 1 down); PMID 16598380
- ELN (elastin): ExTRI2, GEREDB, NTNU Curated, DoRothEA_A (1 up, 5 down); PMID 19682489, 10559225, 11557580, 12882762
- HMGCS1 (3-hydroxy-3-methylglutaryl-CoA synthase 1): ExTRI2; PMID 33887357
- RUNX2 (RUNX family transcription factor 2): ExTRI2 (1 up, 1 down); PMID 29305863, 24024985
- GCLC (glutamate-cysteine ligase catalytic subunit): ExTRI2, HTRI, TRRUST, GEREDB, DoRothEA_A (0 up, 2 down); PMID 11912197, 16054171, 15988009
- IL27 (interleukin 27): ExTRI2; PMID 31662487
- PRKAA2 (protein kinase AMP-activated catalytic subunit alpha 2): ExTRI2; PMID 34973528
- TNF (tumor necrosis factor): ExTRI2 (1 up, 1 down); PMID 34681621, 31662487
- AXL (AXL receptor tyrosine kinase): ExTRI2 (2 up, 1 down); PMID 21822309, 33785524
- EGR1 (early growth response 1): ExTRI2 (0 up, 2 down); PMID 2115122, 2178237

Targets with no sign in the literature, given a positive sign by the database's default rules (51):
- VIP (vasoactive intestinal peptide): TFactS
- CLU (clusterin): ExTRI2, HTRI, TRRUST, NTNU Curated, DoRothEA_A; PMID 10406964
- HMOX1 (heme oxygenase 1): ExTRI2; PMID 18331200
- MMP12 (matrix metallopeptidase 12): HTRI; PMID 12622720
- FGFR4 (fibroblast growth factor receptor 4): ExTRI2; PMID 23243496
- TGFB1 (transforming growth factor beta 1): ExTRI2; PMID 25301070, 33313624
- MUC2 (mucin 2, oligomeric mucus/gel-forming): ExTRI2; PMID 16285957
- CCNA2 (cyclin A2): ExTRI2, TFactS, NTNU Curated; PMID 17347653
- HES1 (hes family bHLH transcription factor 1): ExTRI2; PMID 23243496
- HOXA10 (homeobox A10): ExTRI2; PMID 32271412
- CTTN (cortactin): ExTRI2; PMID 26330014
- SERPINF1 (serpin family F member 1): ExTRI2; PMID 27576898
- SRY (sex determining region Y): ExTRI2; PMID 9115712
- TWIST1 (twist family bHLH transcription factor 1): ExTRI2; PMID 33313624
- IFNG (interferon gamma): ExTRI2; PMID 22325340
- CCL21 (C-C motif chemokine ligand 21): ExTRI2; PMID 29807388
- S100A8 (S100 calcium binding protein A8): ExTRI2; PMID 36634215
- SFTPD (surfactant protein D): TRRUST; PMID 10915785
- ADORA2B (adenosine A2b receptor): ExTRI2; PMID 23483055
- GFAP (glial fibrillary acidic protein): ExTRI2; PMID 8738155
- CXCL9 (C-X-C motif chemokine ligand 9): ExTRI2; PMID 23703832
- CHI3L1 (chitinase 3 like 1): ExTRI2; PMID 34737814
- SPP1 (secreted phosphoprotein 1): ExTRI2; PMID 23703832
- ITGB1 (integrin subunit beta 1): ExTRI2; PMID 27144339
- PTN (pleiotrophin): ExTRI2; PMID 16199533
- EZR (ezrin): ExTRI2; PMID 26330014
- AIM2 (absent in melanoma 2): ExTRI2; PMID 33607116
- ZEB2 (zinc finger E-box binding homeobox 2): ExTRI2; PMID 25301070, 33313624
- PLAU (plasminogen activator, urokinase): ExTRI2; PMID 25200076
- CCL5 (C-C motif chemokine ligand 5): ExTRI2; PMID 29807388
- AKT1 (AKT serine/threonine kinase 1): ExTRI2; PMID 26330014
- LDHA (lactate dehydrogenase A): ExTRI2; PMID 32124141
- BAX (BCL2 associated X, apoptosis regulator): ExTRI2; PMID 36634215
- DAGLB (diacylglycerol lipase beta): ExTRI2; PMID 37366545
- CCL19 (C-C motif chemokine ligand 19): ExTRI2; PMID 29807388
- FGF1 (fibroblast growth factor 1): ExTRI2; PMID 30237393
- NR3C1 (nuclear receptor subfamily 3 group C member 1): ExTRI2; PMID 21153089
- SIRT1 (sirtuin 1): ExTRI2; PMID 33102485
- LY6K (lymphocyte antigen 6 family member K): ExTRI2; PMID 22988241
- FOSL1 (FOS like 1, AP-1 transcription factor subunit): TFactS
- DCN (decorin): ExTRI2; PMID 8798756
- FERMT1 (FERM domain containing kindlin 1): ExTRI2; PMID 27144339
- TIPARP (TCDD inducible poly(ADP-ribose) polymerase): ExTRI2; PMID 38011562
- ZEB1 (zinc finger E-box binding homeobox 1): ExTRI2; PMID 25301070, 36672209, 25750173, 33313624
- EGFR (epidermal growth factor receptor): ExTRI2; PMID 24993594
- JUND (JunD proto-oncogene, AP-1 transcription factor subunit): ExTRI2; PMID 2178237
- PDCD4 (programmed cell death 4): ExTRI2; PMID 33313624
- HEY1 (hes related family bHLH transcription factor with YRPW motif 1): ExTRI2; PMID 27134167
- PTEN (phosphatase and tensin homolog): ExTRI2; PMID 21940949, 33313624
- GCM1 (GCM transcription factor 1): ExTRI2; PMID 19289495
- GSTP1 (glutathione S-transferase pi 1): ExTRI2; PMID 23703832
